Organism: Bacillus mycoides (strain KBAB4) (Bacillus weihenstephanensis)

Sub-pathway: S-adenosylmethioninamine from S-adenosyl-L-methionine
Step 1 of 1: S-adenosylmethionine decarboxylase proenzyme, gene speH (BcerKBAB4_4412), UniProt A9VJP4, EC 4.1.1.50
  S-adenosyl-L-methionine + H(+) = S-adenosyl 3-(methylsulfanyl)propylamine + CO2 [RHEA:15981]
  Cofactors: pyruvate
  Function: Catalyzes the decarboxylation of S-adenosylmethionine to S-adenosylmethioninamine (dcAdoMet), the propylamine donor required for the synthesis of the polyamines spermine and spermidine from the diamine putrescine.
  Evidence for the pathway: by sequence model

Pathway: S-adenosylmethioninamine biosynthesis (amine and polyamine biosynthesis) in Bacillus mycoides (strain KBAB4) (Bacillus weihenstephanensis).
